Pathway: pentose phosphate pathway
Organism: Cereibacter sphaeroides (strain ATCC 17025 / ATH 2.4.3) (Rhodobacter sphaeroides)

Class: Carbohydrate degradation

Sub-pathway: D-ribose 5-phosphate from D-ribulose 5-phosphate (non-oxidative stage)
Step 1 of 1: Ribose-5-phosphate isomerase A, gene rpiA (Rsph17025_0883), UniProt A4WQX2, EC 5.3.1.6
  aldehydo-D-ribose 5-phosphate = D-ribulose 5-phosphate [RHEA:14657]
  Function: Catalyzes the reversible conversion of ribose-5-phosphate to ribulose 5-phosphate.
  Evidence for the pathway: by sequence model

Sub-pathway: D-glyceraldehyde 3-phosphate and beta-D-fructose 6-phosphate from D-ribose 5-phosphate and D-xylulose 5-phosphate (non-oxidative stage)
Step 2 of 3: Transaldolase, gene tal (Rsph17025_1224), UniProt A4WRW1, EC 2.2.1.2
  D-sedoheptulose 7-phosphate + D-glyceraldehyde 3-phosphate = D-erythrose 4-phosphate + beta-D-fructose 6-phosphate [RHEA:17053]
  Location: Cytoplasm
  Evidence for the pathway: by sequence model
